# (2E,6E)-farnesyl-diphosphate diphosphate-lyase (10-epi-gamma-eudesmol-forming)
KEGG reaction R09789

Equation:
trans,trans-Farnesyl diphosphate + H2O <=> 10-epi-gamma-Eudesmol + Diphosphate

Compounds:
  H2O (C00001, H2O)
  Diphosphate (C00013, H4P2O7)
  trans,trans-Farnesyl diphosphate (C00448, C15H28O7P2)
  10-epi-gamma-Eudesmol (C19893, C15H26O)

Substrate-product pairs:
  trans,trans-Farnesyl diphosphate / 10-epi-gamma-Eudesmol (RC02656)

Enzymes:
  10-epi-gamma-eudesmol synthase (EC 4.2.3.84)

Comment:
  beta-eudesmol synthase

Cross-references:
  RHEA: 30950
